Ric3 (MGI:MGI:2443887)
Organism: Mus musculus
Type: Gene Ontology causal activity model

Annotated activities:
- Ric3 has acetylcholine receptor binding [GO_REF:0000008]
- Ric3 acts causally upstream of or within protein-containing complex assembly [PMID 19812337]
- Ric3 acts causally upstream of or within synaptic transmission, cholinergic [GO_REF:0000008]
- Ric3 acts causally upstream of or within positive regulation of cytosolic calcium ion concentration [GO_REF:0000008]
- Ric3 has protein folding chaperone [PMID 19812337]
Other statements:
- Ric3 (located in endoplasmic reticulum) [PMID 19812337]
- Ric3 (located in membrane) [PMID 19812337]